Glycolysis/Gluconeogenesis in an unnamed organism
Subsystem of Thomas2014 - The effect of aspirin resistance on platelet metabolism (constraint-based modelling) (BioModels MODEL1401290000), a genome-scale metabolic model of an unnamed organism. It holds 21 reactions and 45 genes.

1. aldehyde dehydrogenase (acetaldehyde, NAD), EC 1.2.1.3, 1.2.1.5
   Acetaldehyde cytosol + Nicotinamide adenine dinucleotide cytosol + H2O cytosol → 2 H+ cytosol + Nicotinamide adenine dinucleotide - reduced cytosol + Acetate cytosol  (cytosol)
   Genes: 224 or 216 or 223

2. acetyl-CoA synthetase, EC 6.2.1.1
   Coenzyme A cytosol + ATP cytosol + Acetate cytosol → Diphosphate cytosol + Acetyl-CoA cytosol + AMP cytosol  (cytosol)
   Genes: 55902

3. Diphosphoglyceromutase, EC 5.4.2.4
   3-Phospho-D-glyceroyl phosphate cytosol ⇌ 2,3-Disphospho-D-glycerate cytosol + H+ cytosol  (cytosol)
   Genes: 5224 or 669 or 5223

4. Diphosphoglycerate phosphatase
   2,3-Disphospho-D-glycerate cytosol + H2O cytosol → 3-Phospho-D-glycerate cytosol + Phosphate cytosol  (cytosol)
   Genes: 5224 or 669 or 5223

5. phosphoglycerate kinase, EC 2.7.2.3
   3-Phospho-D-glycerate cytosol + ATP cytosol ⇌ 3-Phospho-D-glyceroyl phosphate cytosol + ADP cytosol  (cytosol)
   Genes: 5232 or 5230

6. glyceraldehyde-3-phosphate dehydrogenase, EC 1.2.1.12, 1.2.1.59
   Nicotinamide adenine dinucleotide cytosol + Glyceraldehyde 3-phosphate cytosol + Phosphate cytosol ⇌ 3-Phospho-D-glyceroyl phosphate cytosol + H+ cytosol + Nicotinamide adenine dinucleotide - reduced cytosol  (cytosol)
   Genes: 2597

7. L-lactate dehydrogenase, EC 1.1.1.27
   L-Lactate cytosol + Nicotinamide adenine dinucleotide cytosol ⇌ Pyruvate cytosol + H+ cytosol + Nicotinamide adenine dinucleotide - reduced cytosol  (cytosol)
   Genes: (3945 and 3939) or 3939 or 3945 or 3948 or 92483 or 55293 or 160287

8. pyruvate kinase, EC 2.7.1.40
   Phosphoenolpyruvate cytosol + ADP cytosol + H+ cytosol → Pyruvate cytosol + ATP cytosol  (cytosol)
   Genes: 5313 or 5315

9. phosphoglycerate mutase, EC 5.4.2.1, 5.4.2.11, 5.4.2.12
   D-Glycerate 2-phosphate cytosol ⇌ 3-Phospho-D-glycerate cytosol  (cytosol)
   Genes: 5224 or 669 or 5223

10. aldehyde dehydrogenase (acetaldehyde, NADP), EC 1.2.1.-, 1.2.1.4, 1.2.1.5
   Nicotinamide adenine dinucleotide phosphate cytosol + H2O cytosol + Acetaldehyde cytosol → 2 H+ cytosol + Acetate cytosol + Nicotinamide adenine dinucleotide phosphate - reduced cytosol  (cytosol)
   Genes: 224 or 223

11. enolase, EC 4.2.1.11
   D-Glycerate 2-phosphate cytosol ⇌ H2O cytosol + Phosphoenolpyruvate cytosol  (cytosol)
   Genes: 2026 or 2027 or 2023

12. glycerol-3-phosphate dehydrogenase (FAD), mitochondrial, EC 1.1.99.5
   Flavin adenine dinucleotide oxidized mitochondria [mitochondrion] + Glycerol 3-phosphate cytosol [cytosol] → Dihydroxyacetone phosphate cytosol [cytosol] + Flavin adenine dinucleotide reduced mitochondria [mitochondrion]
   Genes: 2820

13. fructose-bisphosphate aldolase, EC 4.1.2.13
   D-Fructose 1,6-bisphosphate cytosol ⇌ Dihydroxyacetone phosphate cytosol + Glyceraldehyde 3-phosphate cytosol  (cytosol)
   Genes: 226 or 230

14. triose-phosphate isomerase, EC 5.3.1.1
   Dihydroxyacetone phosphate cytosol ⇌ Glyceraldehyde 3-phosphate cytosol  (cytosol)
   Genes: 7167

15. glucose-6-phosphate phosphatase, edoplasmic reticular, EC 3.1.3.58, 3.1.3.9
   D-Glucose 6-phosphate ER + H2O ER → D-Glucose ER + Phosphate ER  (endoplasmic reticulum)
   Genes: 57818 or 92579 or 2538

16. hexokinase (D-glucose:ATP), EC 2.7.1.1, 2.7.1.2
   D-Glucose cytosol + ATP cytosol → H+ cytosol + ADP cytosol + D-Glucose 6-phosphate cytosol  (cytosol)
   Genes: 3098 or 3099 or 3101

17. glucose-6-phosphate isomerase, EC 5.3.1.9
   D-Glucose 6-phosphate cytosol ⇌ D-Fructose 6-phosphate cytosol  (cytosol)
   Genes: 2821

18. phosphofructokinase, EC 2.7.1.11
   ATP cytosol + D-Fructose 6-phosphate cytosol → D-Fructose 1,6-bisphosphate cytosol + H+ cytosol + ADP cytosol  (cytosol)
   Genes: (5214 and 5211) or (5214 and 5213) or (5211 and 5213) or 5211 or 5213 or 5214

19. fructose-bisphosphatase, EC 3.1.3.11
   D-Fructose 1,6-bisphosphate cytosol + H2O cytosol → D-Fructose 6-phosphate cytosol + Phosphate cytosol  (cytosol)
   Genes: 2203 or 8789

20. phosphoglucomutase, EC 5.4.2.2, 5.4.2.5, 5.4.2.8
   D-Glucose 1-phosphate cytosol ⇌ D-Glucose 6-phosphate cytosol  (cytosol)
   Genes: 55276 or 5236

21. pyruvate dehydrogenase, EC 1.2.1, 1.2.1.51, 1.2.4.1
   Nicotinamide adenine dinucleotide mitochondria + Pyruvate mitochondria + Coenzyme A mitochondria → Nicotinamide adenine dinucleotide - reduced mitochondria + Acetyl-CoA mitochondria + CO2 mitochondria  (mitochondrion)
   Genes: ((1738 and 8050) and (5161 and 5162) and 1737) or ((1738 and 8050) and (5160 and 5162) and 1737)